Acetylcysteine (part 2 of 9)
Mus musculus, Comparative Toxicogenomics Database, MeSH D000111

- Acetylcysteine inhibits the reaction [plumbagin results in increased activity of CASP9 protein] (PMID 20576514)
- Acetylcysteine inhibits the reaction [salubrinal promotes the reaction [Cisplatin results in increased cleavage of CASP9 protein]] (PMID 21616140)
- Acetylcysteine inhibits the reaction [T-2 Toxin results in increased activity of CASP9 protein] (PMID 29432840)
- Acetylcysteine inhibits the reaction [Zinc Oxide analog results in increased cleavage of CASP9 protein] (PMID 24614525)
- Acetylcysteine inhibits the reaction [Acetaminophen results in decreased activity of CAT protein] (PMID 37458150)
- Acetylcysteine inhibits the reaction [Acetaminophen results in decreased expression of CAT protein] (PMID 30423402)
- Acetylcysteine inhibits the reaction [[Aluminum Chloride results in increased abundance of Aluminum] which results in decreased activity of CAT protein] (PMID 34547296)
- Acetylcysteine inhibits the reaction [Cadmium Chloride results in decreased activity of CAT protein] (PMID 24299490)
- Acetylcysteine inhibits the reaction [Ethanol results in decreased activity of CAT protein] (PMID 19853593)
- Acetylcysteine inhibits the reaction [mancozeb results in decreased activity of CAT protein] (PMID 30037311)
- Acetylcysteine inhibits the reaction [[nickel chloride results in increased abundance of Nickel] which results in decreased activity of CAT protein] (PMID 38488660)
- Acetylcysteine promotes the reaction [XRCC1 protein results in increased activity of CAT protein] (PMID 30998386)
- Acetylcysteine inhibits the reaction [Rotenone results in decreased expression of CBS protein] (PMID 25086357)
- Acetylcysteine inhibits the reaction [Buthionine Sulfoximine results in increased expression of CCL2 mRNA] (PMID 35123994)
- Acetylcysteine inhibits the reaction [Palmitates results in increased secretion of CCL2 protein] (PMID 18303122)
- Acetylcysteine inhibits the reaction [Particulate Matter results in increased expression of CCL2 mRNA] (PMID 28555929)
- Acetylcysteine inhibits the reaction [Particulate Matter results in increased secretion of CCL2 protein] (PMID 28555929)
- Polymyxin B promotes the reaction [Acetylcysteine inhibits the reaction [Particulate Matter results in increased expression of CCL2 mRNA]] (PMID 28555929)
- Polymyxin B promotes the reaction [Acetylcysteine inhibits the reaction [Particulate Matter results in increased secretion of CCL2 protein]] (PMID 28555929)
- [Acetylcysteine co-treated with Particulate Matter] results in increased secretion of CCL3 protein (PMID 28555929)
- Acetylcysteine inhibits the reaction [Paraquat results in increased expression of CCL3 mRNA] (PMID 21765237)
- Acetylcysteine inhibits the reaction [Particulate Matter results in increased expression of CCL3 mRNA] (PMID 28555929)
- Acetylcysteine promotes the reaction [Polymyxin B inhibits the reaction [Particulate Matter results in increased secretion of CCL3 protein]] (PMID 28555929)
- Acetylcysteine promotes the reaction [Polymyxin B results in decreased secretion of CCL3 protein] (PMID 28555929)
- MYD88 protein affects the reaction [[Acetylcysteine co-treated with Particulate Matter] results in increased secretion of CCL3 protein] (PMID 28555929)
- Polymyxin B promotes the reaction [Acetylcysteine inhibits the reaction [Particulate Matter results in increased expression of CCL3 mRNA]] (PMID 28555929)
- Polymyxin B promotes the reaction [Acetylcysteine results in decreased secretion of CCL3 protein] (PMID 28555929)
- Acetylcysteine inhibits the reaction [TNF protein results in increased expression of CCL5 mRNA] (PMID 10495789)
- Acetylcysteine inhibits the reaction [bisphenol A results in decreased expression of CCNA2 protein] (PMID 24909818)
- Acetylcysteine inhibits the reaction [bisphenol A results in increased expression of CCNB1 protein] (PMID 24909818)
- Acetylcysteine inhibits the reaction [diepoxybutane results in increased expression of CCNB1 protein] (PMID 25633853)
- Acetylcysteine inhibits the reaction [bisphenol A results in decreased activity of CCND1 protein] (PMID 33485121)
- Acetylcysteine inhibits the reaction [bisphenol A results in decreased expression of CCND1 protein] (PMID 24909818)
- Acetylcysteine inhibits the reaction [Cadmium Chloride results in increased expression of CCND1 mRNA] (PMID 23948867)
- Acetylcysteine inhibits the reaction [Cadmium Chloride results in increased expression of CCND1 protein] (PMID 23948867)
- Acetylcysteine inhibits the reaction [bisphenol A results in decreased activity of CCND2 protein] (PMID 33485121)
- Acetylcysteine inhibits the reaction [Methoxychlor results in decreased expression of CCND2 mRNA] (PMID 19615393)
- Acetylcysteine inhibits the reaction [mono-(2-ethylhexyl)phthalate results in decreased expression of CCND2 mRNA] (PMID 23077170)
- Acetylcysteine inhibits the reaction [bisphenol A results in decreased expression of CCNE1 protein] (PMID 24909818)
- Acetylcysteine inhibits the reaction [mono-(2-ethylhexyl)phthalate results in decreased expression of CCNE1 mRNA] (PMID 23077170)
- Acetylcysteine inhibits the reaction [[bisphenol A co-treated with Dietary Fats co-treated with Cholesterol co-treated with Cholic Acid] results in increased expression of CD36 protein] (PMID 35622622)
- Acetylcysteine inhibits the reaction [Buthionine Sulfoximine results in increased expression of CD36 protein] (PMID 26187465)
- Acetylcysteine inhibits the reaction [Valproic Acid results in increased expression of CD36 mRNA] (PMID 33007364)
- Acetylcysteine inhibits the reaction [Valproic Acid results in increased expression of CD36 protein] (PMID 33007364)
- CD36 mRNA promotes the reaction [Acetylcysteine inhibits the reaction [Buthionine Sulfoximine results in increased uptake of malondialdehyde-low density lipoprotein, human]] (PMID 26187465)
- Acetylcysteine inhibits the reaction [diepoxybutane results in increased expression of CDC25C protein modified form] (PMID 25633853)
- Acetylcysteine inhibits the reaction [Hydrogen Peroxide results in decreased expression of CDH1 protein] (PMID 32659284)
- Acetylcysteine inhibits the reaction [[nickel chloride results in increased abundance of Nickel] which results in decreased expression of CDH1 protein] (PMID 38488660)
- Acetylcysteine inhibits the reaction [SHC1 protein results in decreased expression of CDH1 protein] (PMID 32659284)
- Acetylcysteine inhibits the reaction [[nickel chloride results in increased abundance of Nickel] which results in increased expression of CDH2 protein] (PMID 38488660)
- Acetylcysteine inhibits the reaction [diepoxybutane results in increased expression of CDK1 protein] (PMID 25633853)
- Acetylcysteine inhibits the reaction [Methoxychlor results in decreased expression of CDK4 mRNA] (PMID 19615393)
- Acetylcysteine inhibits the reaction [mono-(2-ethylhexyl)phthalate results in decreased expression of CDK4 mRNA] (PMID 23077170)
- Acetylcysteine inhibits the reaction [2,4-dibromophenol metabolite results in increased expression of CDKN1A protein] (PMID 33961949)
- Acetylcysteine inhibits the reaction [Arsenic Trioxide results in increased expression of CDKN1A protein] (PMID 21565247)
- Acetylcysteine inhibits the reaction [dihydrolipoic acid results in increased expression of CDKN1A mRNA] (PMID 21462292)
- Acetylcysteine inhibits the reaction [Nicotine results in increased expression of CDKN1A mRNA] (PMID 32473187)
- Acetylcysteine inhibits the reaction [Nicotine results in increased expression of CDKN1A protein] (PMID 32473187)
- Acetylcysteine inhibits the reaction [quinone analog results in increased expression of CDKN1A protein] (PMID 33961949)
- Acetylcysteine inhibits the reaction [Nicotine results in increased expression of CDKN2A mRNA] (PMID 32473187)
- Acetylcysteine inhibits the reaction [Nicotine results in increased expression of CDKN2A protein] (PMID 32473187)
- Acetylcysteine inhibits the reaction [[Vehicle Emissions results in increased abundance of Particulate Matter] which results in increased expression of CDKN2A protein] (PMID 31551408)
- Acetylcysteine inhibits the reaction [INS1 protein results in increased expression of CEBPA protein] (PMID 27117918)
- Acetylcysteine inhibits the reaction [LHB protein results in increased abundance of CEBPB mRNA] (PMID 21220312)
- Acetylcysteine inhibits the reaction [diepoxybutane results in increased expression of CHEK1 protein modified form] (PMID 25633853)
- [Acetylcysteine co-treated with baicalin] inhibits the reaction [Cadmium Chloride results in decreased expression of CHKA protein] (PMID 38241915)
- Acetylcysteine inhibits the reaction [Cadmium Chloride results in decreased expression of CHRM2 mRNA] (PMID 29253600)
- Acetylcysteine inhibits the reaction [Cadmium Chloride results in decreased expression of CHRM3 mRNA] (PMID 29253600)
- Acetylcysteine inhibits the reaction [Cadmium Chloride results in decreased expression of CHRM4 mRNA] (PMID 29253600)
- Acetylcysteine inhibits the reaction [bisphenol A results in decreased expression of CLDN1 mRNA] (PMID 33485121)
- Acetylcysteine inhibits the reaction [bisphenol A results in decreased expression of CLDN4 mRNA] (PMID 33485121)
- Acetylcysteine inhibits the reaction [[Aluminum Chloride results in increased abundance of Aluminum] which results in decreased expression of COL1A1 mRNA] (PMID 34547296)
- Acetylcysteine inhibits the reaction [Hydrogen Peroxide results in increased expression of COL1A1 protein] (PMID 32659284)
- Acetylcysteine inhibits the reaction [[nickel chloride results in increased abundance of Nickel] which results in increased expression of COL1A1 protein] (PMID 38488660)
- Acetylcysteine inhibits the reaction [cadmium sulfate results in decreased expression of COL3A1 mRNA] (PMID 39152192)
- Acetylcysteine inhibits the reaction [Paraquat results in increased methylation of COPG1 mRNA] (PMID 34425375)
- Acetylcysteine inhibits the reaction [NOX4 protein promotes the reaction [[Lipopolysaccharides co-treated with IFNG1 protein] results in increased expression of CS protein]] (PMID 36762617)
- Acetylcysteine inhibits the reaction [Buthionine Sulfoximine results in increased expression of CSF1 mRNA] (PMID 35123994)
- Acetylcysteine affects the reaction [[NFE2L2 protein affects the susceptibility to sodium arsenite] affects the reaction [[CSF1R protein co-treated with TNFSF11 protein] affects the expression of CTSK mRNA]] (PMID 30742845)
- [Acetylcysteine co-treated with CSF1R protein co-treated with TNFSF11 protein] results in decreased expression of CTSK mRNA (PMID 30742845)
- Acetylcysteine inhibits the reaction [[sodium arsenite co-treated with CSF1R protein co-treated with TNFSF11 protein] results in increased expression of CTSK mRNA] (PMID 30742845)
- Acetylcysteine inhibits the reaction [Oxygen deficiency results in increased expression of CTNNB1 protein] (PMID 38295844)
- Acetylcysteine inhibits the reaction [TALDO1 gene mutant form results in decreased phosphorylation of CTNNB1 protein] (PMID 19436114)
- Acetylcysteine affects the reaction [NFE2L2 protein affects the reaction [Cadmium results in increased expression of CTSK mRNA]] (PMID 38896780)
- Acetylcysteine inhibits the reaction [Cadmium results in increased expression of CTSK mRNA] (PMID 38896780)
- Acetylcysteine inhibits the reaction [[Iron-Dextran Complex results in increased abundance of Iron] which results in increased expression of CTSK protein] (PMID 38971422)
- Acetylcysteine inhibits the reaction [Particulate Matter results in increased secretion of CXCL1 protein] (PMID 28555929)
- Acetylcysteine inhibits the reaction [TNF protein results in increased expression of CXCL1 mRNA] (PMID 24316229)
- MYD88 protein affects the reaction [Acetylcysteine inhibits the reaction [Particulate Matter results in increased secretion of CXCL1 protein]] (PMID 28555929)
- MYD88 protein affects the reaction [Polymyxin B promotes the reaction [Acetylcysteine inhibits the reaction [Particulate Matter results in increased secretion of CXCL1 protein]]] (PMID 28555929)
- Polymyxin B promotes the reaction [Acetylcysteine inhibits the reaction [Particulate Matter results in increased secretion of CXCL1 protein]] (PMID 28555929)
- Acetylcysteine inhibits the reaction [Buthionine Sulfoximine results in increased expression of CXCL12 mRNA] (PMID 35123994)
- Acetylcysteine inhibits the reaction [lipopolysaccharide, Escherichia coli O111 B4 results in increased secretion of CXCL2 protein] (PMID 21507677)
- Acetylcysteine inhibits the reaction [Paraquat results in increased expression of CXCL2 protein] (PMID 16919916)
- Acetylcysteine inhibits the reaction [1,3-dichloro-2-propanol results in increased expression of CYCS protein] (PMID 29248572)
- Acetylcysteine inhibits the reaction [[Aluminum Chloride results in increased abundance of Aluminum] which results in increased expression of CYCS mRNA] (PMID 34547296)
- Acetylcysteine inhibits the reaction [Methylmercury Compounds affects the localization of CYCS protein] (PMID 21549813)
- Acetylcysteine affects the reaction [andrographolide affects the reaction [beta-Naphthoflavone results in increased expression of CYP1A1 mRNA]] (PMID 21094198)
- Acetylcysteine affects the reaction [beta-Naphthoflavone results in increased expression of CYP1A1 mRNA] (PMID 21094198)
- [Acetylcysteine co-treated with 2-methyl-2H-pyrazole-3-carboxylic acid (2-methyl-4-o-tolylazophenyl)amide] inhibits the reaction [6-formylindolo(3,2-b)carbazole results in increased activity of CYP1A1 protein] (PMID 30793600)
- Acetylcysteine inhibits the reaction [Benzo(a)pyrene results in decreased activity of CYP1A1 protein] (PMID 15621696)
- Acetylcysteine inhibits the reaction [beta-Naphthoflavone results in decreased activity of CYP1A1 protein] (PMID 15621696)
- Acetylcysteine inhibits the reaction [chromium trioxide results in increased expression of CYP1A1 mRNA] (PMID 16274885)
- Acetylcysteine inhibits the reaction [sodium arsenite results in increased expression of CYP1A1 mRNA] (PMID 16274885)
- Acetylcysteine promotes the reaction [6-formylindolo(3,2-b)carbazole results in increased activity of CYP1A1 protein] (PMID 29975444)
- Acetylcysteine inhibits the reaction [Ethanol results in increased expression of and results in increased activity of CYP2A5 protein] (PMID 22552773)
- Acetylcysteine inhibits the reaction [Acetaminophen results in increased expression of CYP2E1 mRNA] (PMID 30423402)
- Acetylcysteine inhibits the reaction [Acetaminophen results in increased expression of CYP2E1 protein] (PMID 30423402)
- Acetylcysteine promotes the reaction [XRCC1 protein results in increased expression of CYTB mRNA] (PMID 30998386)
- Acetylcysteine inhibits the reaction [alpha-naphthoflavone results in increased expression of DDIT3 protein] (PMID 30508555)
- Acetylcysteine inhibits the reaction [Arecoline results in increased expression of DDIT3 protein] (PMID 38450909)
- Acetylcysteine inhibits the reaction [Arsenic Trioxide results in increased expression of DDIT3 mRNA] (PMID 21533816)
- Acetylcysteine inhibits the reaction [Arsenic Trioxide results in increased expression of DDIT3 protein] (PMID 24157283)
- Acetylcysteine inhibits the reaction [[bisphenol A co-treated with Dietary Fats co-treated with Cholesterol co-treated with Cholic Acid] results in increased expression of DDIT3 protein] (PMID 35622622)
- Acetylcysteine inhibits the reaction [Brefeldin A results in increased expression of DDIT3 protein] (PMID 20493918)
- Acetylcysteine inhibits the reaction [Cadmium results in increased expression of DDIT3 protein] (PMID 29111403)
- Acetylcysteine inhibits the reaction [chloroacetic acid results in increased expression of DDIT3 protein] (PMID 25451595)
- Acetylcysteine inhibits the reaction [Chlorpyrifos results in increased expression of DDIT3 protein] (PMID 36252918)
- Acetylcysteine inhibits the reaction [Cisplatin results in increased expression of DDIT3 protein] (PMID 21616140)
- Acetylcysteine inhibits the reaction [dibromoacetonitrile results in increased expression of DDIT3 protein] (PMID 38065397)
- Acetylcysteine inhibits the reaction [Hydrogen Peroxide results in increased expression of DDIT3 mRNA] (PMID 32578922)
- Acetylcysteine inhibits the reaction [Hydrogen Peroxide results in increased expression of DDIT3 protein] (PMID 32578922)
- Acetylcysteine inhibits the reaction [methylmercuric chloride results in increased expression of DDIT3 protein] (PMID 31330229)
- Acetylcysteine inhibits the reaction [salubrinal promotes the reaction [Cisplatin results in increased expression of DDIT3 protein]] (PMID 21616140)
- Acetylcysteine inhibits the reaction [Thapsigargin results in increased expression of DDIT3 protein] (PMID 20493918)
- Acetylcysteine promotes the reaction [perfluorooctanoic acid results in increased expression of DDIT3 mRNA] (PMID 32578922)
- Acetylcysteine inhibits the reaction [Valproic Acid results in increased expression of DGAT2 mRNA] (PMID 33007364)
- Acetylcysteine inhibits the reaction [Valproic Acid results in increased expression of DGAT2 protein] (PMID 33007364)
- Acetylcysteine inhibits the reaction [bisphenol A results in decreased expression of DHFR mRNA] (PMID 36315628)
- Acetylcysteine inhibits the reaction [mono-(2-ethylhexyl)phthalate results in increased expression of DIABLO protein] (PMID 39307383)
- Acetylcysteine inhibits the reaction [Cadmium Chloride results in increased phosphorylation of DNM1L protein] (PMID 31676320)
- Acetylcysteine inhibits the reaction [Diethylhexyl Phthalate affects the localization of DNM1L protein] (PMID 31408635)
- Acetylcysteine inhibits the reaction [Diethylhexyl Phthalate results in increased expression of and affects the phosphorylation of DNM1L protein] (PMID 31408635)
- Acetylcysteine inhibits the reaction [[Vehicle Emissions results in increased abundance of Particulate Matter] which results in decreased expression of DNMT3B protein] (PMID 31551408)
- Acetylcysteine inhibits the reaction [Paraquat results in increased expression of EDN1 mRNA] (PMID 21765237)
- Acetylcysteine inhibits the reaction [Acetaminophen results in increased phosphorylation of and results in increased activity of EGFR protein] (PMID 28123000)
- Acetylcysteine inhibits the reaction [Asbestos, Crocidolite results in increased activity of EGFR protein] (PMID 15520183)
- Acetylcysteine inhibits the reaction [Cadmium Chloride results in increased expression of EGFR mRNA] (PMID 23948867)
- Acetylcysteine inhibits the reaction [Cadmium Chloride results in increased phosphorylation of EGFR protein] (PMID 23948867)
- Acetylcysteine inhibits the reaction [Diethylnitrosamine results in increased phosphorylation of and results in increased activity of EGFR protein] (PMID 17942915)
- Acetylcysteine inhibits the reaction [LHB protein results in increased phosphorylation of and results in increased activity of EGFR protein] (PMID 21220312)
- Acetylcysteine inhibits the reaction [bisphenol A results in increased expression of EGLN1 mRNA] (PMID 36315628)
- Acetylcysteine promotes the reaction [Tobacco Smoke Pollution results in increased expression of EI24 mRNA] (PMID 16137721)
- Acetylcysteine inhibits the reaction [[Cadmium Chloride results in increased abundance of Cadmium] which results in increased phosphorylation of EIF2A protein] (PMID 29373603)
- Acetylcysteine inhibits the reaction [chloroacetic acid results in increased phosphorylation of EIF2A protein] (PMID 25451595)
- Acetylcysteine inhibits the reaction [Cisplatin results in increased phosphorylation of EIF2A protein] (PMID 21616140)
- Acetylcysteine inhibits the reaction [salubrinal promotes the reaction [Cisplatin results in increased phosphorylation of EIF2A protein]] (PMID 21616140)
- Acetylcysteine inhibits the reaction [Arecoline results in increased phosphorylation of EIF2AK3 protein] (PMID 38450909)
- Acetylcysteine inhibits the reaction [chloroacetic acid results in increased phosphorylation of EIF2AK3 protein] (PMID 25451595)
- Acetylcysteine inhibits the reaction [dibromoacetonitrile results in increased phosphorylation of EIF2AK3 protein] (PMID 38065397)
- Acetylcysteine inhibits the reaction [methylmercuric chloride results in increased phosphorylation of EIF2AK3 protein] (PMID 31330229)
- Acetylcysteine inhibits the reaction [mono-(2-ethylhexyl)phthalate results in increased phosphorylation of EIF2AK3 protein] (PMID 37692514)
- Acetylcysteine inhibits the reaction [6-formylindolo(3,2-b)carbazole results in increased phosphorylation of EIF2S1 protein] (PMID 27709270)
- Acetylcysteine inhibits the reaction [Indican results in increased phosphorylation of EIF2S1 protein] (PMID 29380555)
- Acetylcysteine inhibits the reaction [methylmercuric chloride results in increased phosphorylation of EIF2S1 protein] (PMID 31330229)
- Acetylcysteine inhibits the reaction [sodium arsenite results in increased expression of EIF2S1 protein] (PMID 21911445)
- Acetylcysteine inhibits the reaction [Cadmium Chloride results in increased phosphorylation of EIF4EBP1 protein] (PMID 24299490)
- Acetylcysteine inhibits the reaction [Polystyrenes analog results in increased phosphorylation of EIF4EBP1 protein] (PMID 36709824)
- Acetylcysteine inhibits the reaction [Arecoline results in increased phosphorylation of ERN1 protein] (PMID 38450909)
- Acetylcysteine inhibits the reaction [[Cadmium Chloride results in increased abundance of Cadmium] which results in increased phosphorylation of ERN1 protein] (PMID 29373603)
- Acetylcysteine inhibits the reaction [chloroacetic acid results in increased phosphorylation of ERN1 protein] (PMID 25451595)
- Acetylcysteine inhibits the reaction [methylmercuric chloride results in increased expression of ERN1 protein modified form] (PMID 31330229)
- Acetylcysteine inhibits the reaction [mono-(2-ethylhexyl)phthalate results in increased phosphorylation of ERN1 protein] (PMID 37692514)
- Acetylcysteine inhibits the reaction [bisphenol A results in increased phosphorylation of ESR1 protein] (PMID 39260547)
- Acetylcysteine inhibits the reaction [[Vehicle Emissions results in increased abundance of Particulate Matter] which results in decreased expression of EZH2 protein] (PMID 31551408)
- Acetylcysteine inhibits the reaction [INS1 protein results in increased expression of FABP4 protein] (PMID 27117918)
- [Acetylcysteine results in decreased abundance of Reactive Oxygen Species] inhibits the reaction [Lipopolysaccharides promotes the reaction [Polystyrenes results in decreased expression of FADD mRNA]] (PMID 35833596)
- [Acetylcysteine results in decreased abundance of Reactive Oxygen Species] inhibits the reaction [Lipopolysaccharides promotes the reaction [Polystyrenes results in decreased expression of FADD protein]] (PMID 35833596)
- [Acetylcysteine results in decreased abundance of Reactive Oxygen Species] inhibits the reaction [Polystyrenes promotes the reaction [Lipopolysaccharides results in decreased expression of FADD mRNA]] (PMID 35833596)
- [Acetylcysteine results in decreased abundance of Reactive Oxygen Species] inhibits the reaction [Polystyrenes promotes the reaction [Lipopolysaccharides results in decreased expression of FADD protein]] (PMID 35833596)
- Acetylcysteine inhibits the reaction [Azoxymethane results in increased expression of FASLG protein] (PMID 20431929)
- Acetylcysteine inhibits the reaction [Zinc results in increased expression of FASLG protein] (PMID 11864783)
- Acetylcysteine inhibits the reaction [Indican results in increased expression of FBXO32 protein] (PMID 30849338)
- Acetylcysteine inhibits the reaction [Asbestos, Crocidolite results in increased expression of FOS mRNA] (PMID 15520183)
- Acetylcysteine inhibits the reaction [chromium hexavalent ion results in increased expression of FOS protein] (PMID 19654923)
- Acetylcysteine inhibits the reaction [Oxaliplatin results in increased expression of FOS protein] (PMID 24908156)
- Acetylcysteine inhibits the reaction [Tetrachlorodibenzodioxin results in increased activity of [FOS protein co-treated with JUN protein]] (PMID 10692565)
- Acetylcysteine inhibits the reaction [Tobacco Smoke Pollution results in increased expression of FOS mRNA] (PMID 16137721)
- Acetylcysteine inhibits the reaction [Asbestos, Crocidolite results in increased expression of FOSL1 mRNA] (PMID 15520183)
- Acetylcysteine inhibits the reaction [Cyclosporine results in increased expression of and affects the localization of FOXO1 protein modified form] (PMID 23765110)
- Acetylcysteine inhibits the reaction [Glucose affects the localization of FOXO1 protein] (PMID 33450223)
- Acetylcysteine inhibits the reaction [Hydrogen Peroxide results in increased phosphorylation of FOXO3 protein] (PMID 20883752)
- Acetylcysteine inhibits the reaction [Simvastatin results in increased phosphorylation of FOXO3 protein] (PMID 20883752)
- Acetylcysteine inhibits the reaction [Rotenone results in increased expression of FTH1 mRNA] (PMID 18325346)
- Acetylcysteine inhibits the reaction [Paraquat results in decreased expression of FTO mRNA] (PMID 34425375)
- Acetylcysteine inhibits the reaction [cobaltous chloride results in increased phosphorylation of FYN protein] (PMID 20850416)
- Acetylcysteine inhibits the reaction [raspberry ketone results in increased expression of GADD45A mRNA] (PMID 26867644)
- Acetylcysteine inhibits the reaction [rhododendrol results in increased expression of GADD45A mRNA] (PMID 26867644)
- Acetylcysteine inhibits the reaction [2',4'-dihydroxy-6'-methoxy-3',5'-dimethylchalcone results in increased expression of GCLC mRNA] (PMID 31029725)
- Acetylcysteine inhibits the reaction [6-formylindolo(3,2-b)carbazole results in increased expression of GCLC mRNA] (PMID 34036678)
- Acetylcysteine inhibits the reaction [Acetaminophen results in increased expression of GCLC mRNA] (PMID 37598316)
- Acetylcysteine inhibits the reaction [arsenite results in increased expression of GCLC mRNA] (PMID 19328227)
- Acetylcysteine inhibits the reaction [Buthionine Sulfoximine results in increased expression of GCLC mRNA] (PMID 35123994)
- Acetylcysteine inhibits the reaction [Hypochlorous Acid results in increased expression of GCLC mRNA] (PMID 17980396)
- [Acetylcysteine co-treated with Acetaminophen] results in decreased expression of GCLM mRNA (PMID 37598316)
- Acetylcysteine inhibits the reaction [arsenite results in increased expression of GCLM mRNA] (PMID 19328227)
- GCLM protein affects the susceptibility to Acetylcysteine (PMID 17584759)
- Acetylcysteine inhibits the reaction [Buthionine Sulfoximine results in increased expression of GDF15 mRNA] (PMID 35123994)
- Acetylcysteine inhibits the reaction [Streptozocin results in decreased expression of GFAP protein] (PMID 28499986)
- Acetylcysteine inhibits the reaction [2-chloroethyl ethyl sulfide results in decreased expression of GJB1 mRNA] (PMID 32142722)
- Acetylcysteine affects the reaction [IER3 protein affects the expression of GNAI2 mRNA] (PMID 20713914)
- Acetylcysteine inhibits the reaction [Cadmium Chloride results in increased secretion of GOT1 protein] (PMID 38241915)
- baicalin promotes the reaction [Acetylcysteine inhibits the reaction [Cadmium Chloride results in increased secretion of GOT1 protein]] (PMID 38241915)
- [Acetylcysteine co-treated with baicalin] inhibits the reaction [Cadmium Chloride results in increased secretion of GPT protein] (PMID 38241915)
- Acetylcysteine inhibits the reaction [Acetaminophen results in increased activity of GPT protein] (PMID 27720869, 28435131, 37598316)
- Acetylcysteine inhibits the reaction [Acetaminophen results in increased expression of GPT protein] (PMID 23375450, 30423402, 37458150)
- Acetylcysteine inhibits the reaction [[Ethanol co-treated with Lipopolysaccharides] results in increased expression of GPT protein] (PMID 37860953)
- Acetylcysteine inhibits the reaction [[Galactosamine co-treated with lipopolysaccharide, E coli O55-B5] results in increased expression of GPT protein] (PMID 28887131)
